A KEGG ortholog group

[Reactions catalysed]
  Quillaic acid 3-O-beta-D-xylosyl-1,3-(beta-D-galactosyl-1,2)-beta-D-glucuronide-28-O-beta-D-apiosyl-1,3-beta-D-xylosyl-1,4-alpha-L-rhamnosyl-1,2-beta-D-fucoside <=> Quillaic acid 3-O-beta-D-xylosyl-1,3-(beta-D-galactosyl-1,2)-beta-D-glucuronide 28-O-beta-D-apiosyl-1,3-beta-D-xylosyl-1,4-(beta-D-glucosyl-1,3)-alpha-L-rhamnosyl-1,2-(alpha-L-rhamnosyl-1,3)-4-O-acetyl-beta-D-fucoside (R13165)

[Pathways]
  Biosynthesis of various plant secondary metabolites (map00999)
  Metabolic pathways (map01100)
  Biosynthesis of secondary metabolites (map01110)

[Modules]
  QS-7 biosynthesis, 2,3-epoxysqualene => QS-7 (M00971)

[Functional classification]
  Glycosyltransferase reactions [br08203.html] > Other reactions

Name of this ortholog: alpha-1,3-rhamnosyltransferase
KEGG ortholog K26494
Symbol: UGT73B44
EC: 2.4.1.-

[References]
  Reed J et al. Elucidation of the pathway for biosynthesis of saponin adjuvants from the soapbark tree. Science 379:1252-1264 (2023) doi:10.1126/science.adf3727
